epb41b (ZFIN:ZDB-GENE-030130-1)
Organism: Danio rerio
Type: Gene Ontology causal activity model

Annotated activities:
- epb41b has calmodulin binding [PMID 17569566]
- epb41b acts causally upstream of or within embryonic hemopoiesis [PMID 9007251]
- epb41b acts causally upstream of or within erythrocyte differentiation [PMID 14608381]
- epb41b has protein binding; input slc4a1a [PMID 17569566]
- epb41b has protein binding; input gypc [PMID 17569566]
Other statements:
- epb41b (located in plasma membrane) [PMID 17569566]